Modular de-regulation of central carbon metabolism drives carbon flux from xylose to 3-HP
Modular deregulation of central carbon metabolism for efficient xylose utilization in Saccharomyces cerevisiae. Xiaowei Li, et al. Nat Commun. 2025;16(NA). PMC12084563, F1

a Schematic overview of four metabolic modules. Module I is referred to as the 3-hydroxypropionic acid (3-HP) production module. The central carbon metabolism was divided into three distinct modules: the glycolysis module (II), the mitochondrial module (III), and the PDH bypass module (IV). To deregulate each module in the central carbon metabolism, five engineering strategies were employed: (1) controlling gene expression at the transcriptional level by a series of promoters characterized on xylose; (2) manipulating global transcription factors (TFs); (3) introducing heterologous proteins; (4) expressing mutated proteins; and (5) constructing biosensors. b The detailed implementations of the above mentioned five distinct engineering strategies in the various metabolism modules. BS binding sites, Enzymes and metabolites shown in the pathways: Mpc1/2/3 mitochondrial pyruvate carrier, PfkA and Pfk1/2 phosphofructokinase, FbaA and Fba1 fructose 1,6-bisphosphate aldolase, GpmA and Gpm1 phosphoglycerate mutase, PykA/F and Pyk1 pyruvate kinase, GapN NADP-dependent glyceraldehyde-3-phosphate dehydrogenase, ACS acetyl-CoA synthetase, EutE acetaldehyde dehydrogenase, PO pyruvate oxidase, PTA phosphotransacetylase, KatE/G catalase-peroxidase, Acc1 acetyl-CoA carboxylase, MCR malonyl-CoA reductase, F-6-P fructose 6-phosphate, F-1,6-P fructose 1,6-bisphosphate, G-3-P Glyceraldehyde 3-phosphate, PEP phosphoenolpyruvic acid

Possible Homo sapiens genes, matched automatically to the figure's text: PAEP, PREP, PTPN22, MPC1, MPC2, EGFLAM, PLA2G15, ACSS2, ACCS, F11, PTCRA, NR3C2, PFKM, PFKFB3, PHKA2, ACACA, BCL2A1, DECR1, FAS
